MNXR179203: Dipeptide transport via ABC system (met-ala) (periplasm)

Reaction: H(+) [side 1] + ADP [side 1] + L-met-L-ala [side 1] + phosphate [side 1] = ATP [side 1] + L-met-L-ala [side 2] + H2O [side 1]
Mass and charge balanced. Transport between compartments.

The same reaction in each source database:
- ModelSEED rxn30280 (Dipeptide transport via ABC system (met-ala) (periplasm); DIPEPMAabctpp; Dipeptide transport via ABC system (met-ala)): H2O [inside] + ATP [inside] + L-met-L-ala [outside] = ADP [inside] + Phosphate [inside] + H+ [inside] + L-met-L-ala [inside]
